Candidate Homo sapiens genes, from OCR of the figure and alias matching: APP, SUCLA2, AKT1, AKT2, AKT3, TP53, TP63, TP73, GSK3A, GSK3B, MAPT

Caption: TUDCA’s impact on Preventing hyperphosphorylation and aggregation of Tau. Neurofibrillary tangles (NFTs), consist of hyperphosphorylated and aggregated microtubule-associated protein Tau, is another pathological hallmark of AD. TUDCA could decrease Aβ-induced activation of caspase-3 and the subsequent cleavage of Tau protein, while promoting the PI3K/Akt signaling pathway in AD to inhibit p53 expression and the activity of Glycogen synthase kinase 3β (GSK3β), thereby regulating Tau phosphorylation. The processes of induction and formation of hyperphosphorylated Tau and NFTs are represented by black arrows. The inhibitory effects of TUDCA on caspase-3 and p53 are indicated by two brown arrows with flat heads, while the inhibitory effects of AKT on GSK3β are indicated by a blue arrow with a flat head
Paper: Tauroursodeoxycholic acid: a bile acid that may be used for the prevention and treatment of Alzheimer’s disease. Honghu Song, et al. Front Neurosci. 2024;18(NA). PMC10909943, F4
Pathway figure: TUDCA’s impact on Preventing hyperphosphorylation and aggregation of Tau
